rpl10 (ZFIN:ZDB-GENE-030131-8656)
Organism: Danio rerio
Type: Gene Ontology causal activity model

Annotated activities:
- rpl10 acts causally upstream of or within brain development [mutant phenotype: PMID 25316788]